RHEA:41075: 1,2-di-(5Z,8Z,11Z,14Z-eicosatetraenoyl)-sn-glycero-3-phosphocholine + H2O = 1-(5Z,8Z,11Z,14Z-eicosatetraenoyl)-sn-glycero-3-phosphocholine + (5Z,8Z,11Z,14Z)-eicosatetraenoate + H(+)

Left side:
- 1,2-di-(5Z,8Z,11Z,14Z-eicosatetraenoyl)-sn-glycero-3-phosphocholine [1,2-di-O-arachidonoyl-sn-glycero-3-phosphocholine]: CHEBI:60657; formula C48H80NO8P, charge 0; SMILES CCCCC/C=C\C/C=C\C/C=C\C/C=C\CCCC(=O)OC[C@H](COP(=O)([O-])OCC[N+](C)(C)C)OC(=O)CCC/C=C\C/C=C\C/C=C\C/C=C\CCCCC
- H2O [water]: CHEBI:15377; formula H2O, charge 0; SMILES O
Right side:
- 1-(5Z,8Z,11Z,14Z-eicosatetraenoyl)-sn-glycero-3-phosphocholine [1-arachidonoyl-sn-glycero-3-phosphocholine]: CHEBI:74344; formula C28H50NO7P, charge 0; SMILES CCCCC/C=C\C/C=C\C/C=C\C/C=C\CCCC(=O)OC[C@@H](O)COP(=O)([O-])OCC[N+](C)(C)C
- (5Z,8Z,11Z,14Z)-eicosatetraenoate [arachidonate]: CHEBI:32395; formula C20H31O2, charge -1; SMILES CCCCC/C=C\C/C=C\C/C=C\C/C=C\CCCC(=O)[O-]
- H(+) [hydron]: CHEBI:15378; formula H, charge 1; SMILES [H+]
Reaction SMILES (left to right): CCCCC/C=C\C/C=C\C/C=C\C/C=C\CCCC(=O)OC[C@H](COP(=O)([O-])OCC[N+](C)(C)C)OC(=O)CCC/C=C\C/C=C\C/C=C\C/C=C\CCCCC.[H]O[H]>>[H][C@@](O)(COC(=O)CCC/C=C\C/C=C\C/C=C\C/C=C\CCCCC)COP(=O)([O-])OCC[N+](C)(C)C.CCCCC/C=C\C/C=C\C/C=C\C/C=C\CCCC(=O)[O-].[H+]
Status: approved, chemically balanced.

Enzymes curated in Swiss-Prot (7 proteins, 7 organisms):
- Homo sapiens (Human): PLA2G4A, Cytosolic phospholipase A2 (P47712; physiological direction left-to-right; experimental; PMID:7794891)
- Bos taurus (Bovine): PLA2G4A, Cytosolic phospholipase A2 (A4IFJ5; physiological direction left-to-right; by similarity)
- Equus caballus (Horse): PLA2G4A, Cytosolic phospholipase A2 (O77793; physiological direction left-to-right; by similarity)
- Mus musculus (Mouse): Pla2g4a, Cytosolic phospholipase A2 (P47713; physiological direction left-to-right; by similarity)
- Oryctolagus cuniculus (Rabbit): PLA2G4A, Cytosolic phospholipase A2 (Q9TT38; physiological direction left-to-right; by similarity)
- Pongo abelii (Sumatran orangutan) (Pongo pygmaeus abelii): PLA2G4A, Cytosolic phospholipase A2 (Q5R8A5; physiological direction left-to-right; by similarity)
- Rattus norvegicus (Rat): Pla2g4a, Cytosolic phospholipase A2 (P50393; physiological direction left-to-right; by similarity)

Literature: PMID:7794891
